Organism: Homo sapiens

Components:
- IMMP1L (Mitochondrial inner membrane protease subunit 1, UniProt Q96LU5)
- IMMP2L (Mitochondrial inner membrane protease subunit 2, UniProt Q96T52)

EC: 3.4.21
Evidence: biological system reconstruction evidence based on inference from background scientific knowledge used in manual assertion (ECO:0005547)
References: PMID 32443488

Complex: Mitochondrial inner membrane peptidase complex
Complex Portal accession: CPX-6244
Also called: IMP complex

Catalyzes the removal of transit peptides required for the targeting of a range of nuclear encoded and most mitochondrial encoded precursor proteins from the mitochondrial matrix to the inner membrane or the inter-membrane space.

Gene Ontology: protein processing (GO:0016485); signal peptidase activity (GO:0009003); mitochondrial inner membrane peptidase complex (GO:0042720); endopeptidase activity (GO:0004175); mitochondrial inner membrane (GO:0005743)